Organism: Staphylococcus aureus (strain Newman)

Sub-pathway: biotin from 7,8-diaminononanoate
Step 2 of 2: Biotin synthase, gene bioB (NWMN_2324), UniProt A6QJR4, EC 2.8.1.6
  (4R,5S)-dethiobiotin + (sulfur carrier)-SH + 2 reduced [2Fe-2S]-[ferredoxin] + 2 S-adenosyl-L-methionine = (sulfur carrier)-H + biotin + 2 5'-deoxyadenosine + 2 L-methionine + 2 oxidized [2Fe-2S]-[ferredoxin] [RHEA:22060]
  Cofactors: [4Fe-4S] cluster, [2Fe-2S] cluster
  Evidence for the pathway: by sequence model

Pathway: biotin biosynthesis (cofactor biosynthesis) in Staphylococcus aureus (strain Newman).
